Automatic matches of the figure's words to Homo sapiens gene names (unchecked): PDE3A, CLIP1, SLC33A1, NOS1, PDE3B

Caption: Scheme describing feedforward effects on renin secretion and renin expression mediated by Gsα-coupled receptors and cAMP/PKA signaling. Renin secretion is also controlled by angiotensin II feedback effects that negatively affect levels of JG cell cAMP. Solid arrows indicate direct (stimulatory) relationships, and broken arrows indicate inverse (inhibitory) relationships. The rectangle represents MD cells while the oval represents the entire population of JG cells
Paper: Convergence of major physiological stimuli for renin release on the Gs-alpha/cyclic adenosine monophosphate signaling pathway. Soo Mi Kim, et al. Clin Exp Nephrol. ;16(1):17-24. PMC3482793, F2
Pathway figure: Scheme describing feedforward effects on renin secretion and renin expression mediated by GsAlpha-coupled receptors and cAMP/PKA signaling
